Proposed model for SPARCL1 regulation of bovine MDSC migration and differentiation through ITGB1
SPARCL1 Influences Bovine Skeletal Muscle-Derived Satellite Cell Migration and Differentiation through an ITGB1-Mediated Signaling Pathway. Yuxin Wang, et al. Animals (Basel). 2020 Aug;10(8):1361. PMC7460340, F8

Proposed model for SPARCL1 regulation of bovine MDSC migration and differentiation through ITGB1. As an extracellular matrix protein, SPARCL1 interacts with the transmembrane receptor ITGB1 and regulates changes in the expression of adhesion-plaque-associated proteins, such as ITGB1, p-FAK, FAK, p-paxillin, paxillin, and vinculin to affect the formation of focal adhesions. The Cdc42 and Arp2/3 complex was also affected by SPARCL1 through ITGB1. Further, bovine MDSC migration was stimulated by SPARCL1, and cells gathered and apparently expressed MyoD to begin an early-stage differentiation.
